Organism: Homo sapiens
Category: Metabolite Pathway / Drug Metabolism

## Steps
1. Omeprazole + Hydrogen => Active Metabolite of Omeprazole; in Cytosol

## Regulation
Inhibition (-): H(+)/K(+) ATPase subunit (ATP4A, ATP4B) [Cytosol]; Active Metabolite of Omeprazole [Cytosol]; Inibition of Gastric H(+)/K(+) ATPase subunit

## Linked pathways
Inibition of Gastric H(+)/K(+) ATPase subunit

## Proteins
Potassium-transporting ATPase alpha chain 1 (ATP4A, P20648); Potassium-transporting ATPase subunit beta (ATP4B, P51164)

## Metabolites
Active Metabolite of Omeprazole; Hydrogen; Omeprazole

## Summary
Omeprazole, sold as Prilosec. Losec and Zegerid, is a proton pump inhibitor (PPI) class drug that suppresses the final step in gastric acid production, and was the first proton pump inhibitor to e developed. In this pathway, omeprazole is taken orally and is oxidized in the stomach to form the active metabolite of omeprazole. This active metabolite then binds covalently to the potassium-transporting ATPase protein subunits, found at the secretory surface of the gastric parietal cell, preventing any stimulus. Because the drug binds covalently, its effects are dose-dependent and last much longer than similar drugs that bind to the protein non-covalently. This is because additional ATPase enzymes must be created to replace the ones covalently bound by pantoprazole. Omeprazole is used to manage gastroesophageal reflux disease, to prevent stomach ulcers, and can be used to help treat the effects of a H. pylori infection.

## References
PMID 10963283, PMID 18679668, PMID 1656976, PMID 15057823, PMID 15489334, PMID 2160952, PMID 2176086, PMID 15057824

Pathway: Omeprazole Metabolism Pathway (old) (SMP0000613, PW000589)